Dexketoprofen (INN)
KEGG drug D07269

[Properties]
  Formula: C16H14O3
  Exact mass: 254.0943
  Mol weight: 254.2806

[Efficacy]
  Anti-inflammatory, COX inhibitor

[Targets]
  PTGS1 (COX1)
  PTGS2 (COX2)

[Pathways of the targets]
  Arachidonic acid metabolism (hsa00590)

[Interactions]
  Drug interaction

[Class]
  Anti-inflammatory
  DG01504  Nonsteroidal anti-inflammatory drug (NSAID)
  DG01908  Anti-inflammatory drug, propionic acid derivatives

[Classification]
  Anatomical Therapeutic Chemical (ATC) classification > M MUSCULO-SKELETAL SYSTEM > M01 ANTIINFLAMMATORY AND ANTIRHEUMATIC PRODUCTS > M01A ANTIINFLAMMATORY AND ANTIRHEUMATIC PRODUCTS, NON-STEROIDS > M01AE Propionic acid derivatives > M01AE17 Dexketoprofen
  Anatomical Therapeutic Chemical (ATC) classification > M MUSCULO-SKELETAL SYSTEM > M02 TOPICAL PRODUCTS FOR JOINT AND MUSCULAR PAIN > M02A TOPICAL PRODUCTS FOR JOINT AND MUSCULAR PAIN > M02AA Antiinflammatory preparations, non-steroids for topical use > M02AA27 Dexketoprofen
  Drug groups > Anti-inflammatory > DG01504  Nonsteroidal anti-inflammatory drug (NSAID) > DG01908  Anti-inflammatory drug, propionic acid derivatives
  Target-based classification of drugs > Enzymes > Oxidoreductases (EC1) > Prostaglandin synthase > PTGS1 (COX1)
  Target-based classification of drugs > Enzymes > Oxidoreductases (EC1) > Prostaglandin synthase > PTGS2 (COX2)

[Comment]
  Propionic acid derivative
  ATC code: M01AE17 M02AA27

[Cross-references]
  CAS: 22161-81-5
  PubChem: 51091607
  ChEBI: 76128
  PDB-CCD: 9KL[PDBj]
  LigandBox: D07269
